Prothionamide (JP18)
KEGG drug D01195
Also called: Protionamide (INN); Trevintix (TN)

Properties:
- Formula: C9H12N2S
- Exact mass: 180.0721
- Mol weight: 180.27

Efficacy:
- Antibacterial (tuberculostatic)

Class:
- Antibacterial
- DG01966  Antitubercular
- DG01788  Thiocarbamide derivative

Classification:
- Anatomical Therapeutic Chemical (ATC) classification > J ANTIINFECTIVES FOR SYSTEMIC USE > J04 ANTIMYCOBACTERIALS > J04A DRUGS FOR TREATMENT OF TUBERCULOSIS > J04AD Thiocarbamide derivatives > J04AD01 Protionamide
- Drug groups > Antibacterial > DG01966  Antitubercular > DG01788  Thiocarbamide derivative
- Antimicrobials > Antibacterials > Other antibacterials > Mycolic acid biosynthesis inhibitor
- Antimicrobials abbreviations > Antibacterials > Other antibacterials > Mycolic acid biosynthesis inhibitor
- Drugs listed in the Japanese Pharmacopoeia > Chemicals

Comment:
- Thiocarbamide derivative
- ATC code: J04AD01

Cross-references:
- CAS: 14222-60-7
- PubChem: 7848258
- LigandBox: D01195
- NIKKAJI: J3.442H
